# Anatomical Therapeutic Chemical (ATC) Classification (part 12 of 15)
KEGG BRITE hierarchy br08303

## N NERVOUS SYSTEM
      N06AX19 Gepirone
        D04314 Gepirone hydrochloride (USAN)
      N06AX21 Duloxetine [DG:DG00962]
        D07880 Duloxetine (INN)
        D01179 Duloxetine hydrochloride (JAN/USP)
      N06AX22 Agomelatine
        D02578 Agomelatine (INN)
      N06AX23 Desvenlafaxine [DG:DG00963]
        D07793 Desvenlafaxine (INN)
        D02570 Desvenlafaxine succinate (USAN)
        D11619 Desvenlafaxine succinate anhydrous
      N06AX24 Vilazodone [DG:DG00964]
        D09698 Vilazodone (USAN/INN)
        D09699 Vilazodone hydrochloride (USAN)
      N06AX25 Hyperici herba
        D12015 St. John's wort
      N06AX26 Vortioxetine [DG:DG00965]
        D10184 Vortioxetine (USAN)
        D10185 Vortioxetine hydrobromide (JAN/USAN)
        D12544 Vortioxetine hemihydrobromide (USAN)
      N06AX27 Esketamine [DG:DG01829]
        D07283 Esketamine (USAN/INN)
        D10627 Esketamine hydrochloride (JAN/USAN)
      N06AX28 Levomilnacipran [DG:DG01387]
        D10072 Levomilnacipran (USAN/INN)
        D10133 Levomilnacipran hydrochloride (USAN)
      N06AX29 Brexanolone
        D11149 Brexanolone (USAN/INN)
      N06AX31 Zuranolone
        D11793 Zuranolone (JAN/USAN/INN)
      N06AX62 Bupropion and dextromethorphan
        D12493 Dextromethorphan hydrobromide and bupropion hydrochloride
  N06B PSYCHOSTIMULANTS, AGENTS USED FOR ADHD AND NOOTROPICS
    N06BA Centrally acting sympathomimetics
      N06BA01 Amfetamine [DG:DG00966]
        D07445 Amfetamine (INN)
        D02074 Amphetamine sulfate (USP)
        D11622 Amphetamine aspartate monohydrate
      N06BA02 Dexamfetamine [DG:DG00967]
        D03740 Dextroamphetamine (USAN)
        D02078 Dextroamphetamine sulfate (USP)
      N06BA03 Metamfetamine [DG:DG00968]
        D08187 Metamfetamine (INN)
        D02242 Methamphetamine hydrochloride (JP19/USP)
      N06BA04 Methylphenidate [DG:DG00969]
        D04999 Methylphenidate (USAN/INN)
        D01296 Methylphenidate hydrochloride (JAN/USP)
      N06BA05 Pemoline
        D00744 Pemoline (JAN/USAN/INN)
      N06BA06 Fencamfamin
        D07343 Fencamfamin (INN)
      N06BA07 Modafinil
        D01832 Modafinil (JAN/USP/INN)
      N06BA08 Fenozolone
        D07344 Fenozolone (INN)
      N06BA09 Atomoxetine [DG:DG00970]
        D07473 Atomoxetine (USP/INN)
        D02574 Atomoxetine hydrochloride (JAN/USP)
      N06BA10 Fenetylline [DG:DG00971]
        D07944 Fenetylline (INN)
        D04147 Fenethylline hydrochloride (USAN)
      N06BA11 Dexmethylphenidate [DG:DG00972]
        D07806 Dexmethylphenidate (INN)
        D03721 Dexmethylphenidate hydrochloride (USAN)
      N06BA12 Lisdexamfetamine [DG:DG00973]
        D08130 Lisdexamfetamine (INN)
        D04747 Lisdexamfetamine dimesylate (USAN)
      N06BA13 Armodafinil
        D03215 Armodafinil (USAN/INN)
      N06BA14 Solriamfetol [DG:DG02989]
        D11315 Solriamfetol (USAN)
        D11328 Solriamfetol hydrochloride (USAN)
      N06BA15 Dexmethylphenidate and serdexmethylphenidate
        D11989 Serdexmethylphenidate and dexmethylphenidate
    N06BC Xanthine derivatives
      N06BC01 Caffeine [DG:DG00974]
        D00528 Caffeine (USP)
        D01453 Caffeine hydrate (JP19)
        D07603 Caffeine citrate (USP)
      N06BC02 Propentofylline
        D01630 Propentofylline (JAN/INN)
    N06BX Other psychostimulants and nootropics
      N06BX01 Meclofenoxate [DG:DG00975]
        D00993 Meclofenoxate (INN)
        D02243 Meclofenoxate hydrochloride (JP19)
      N06BX02 Pyritinol [DG:DG00976]
        D02160 Pyrithioxine (JAN)
        D02536 Pyrithioxine hydrochloride (JAN)
      N06BX03 Piracetam
        D01914 Piracetam (JAN/USAN/INN)
      N06BX04 Deanol [DG:DG00977]
        D07777 Deanol (BAN)
        D07778 Deanol aceglumate (INN)
        D07779 Deanol acetamidobenzoate
      N06BX05 Fipexide
        D07345 Fipexide (INN)
      N06BX06 Citicoline [DG:DG00978]
        D00057 Citicoline (JP19/INN)
        D03528 Citicoline sodium (USAN)
      N06BX07 Oxiracetam
        D07346 Oxiracetam (INN)
      N06BX08 Pirisudanol [DG:DG00979]
        D07347 Pirisudanol (INN)
        D08390 Pirisudanol dimaleate
      N06BX09 Linopirdine
        D04741 Linopirdine (USAN/INN)
      N06BX10 Nizofenone [DG:DG00980]
        D08280 Nizofenone (INN)
        D01465 Nizofenone fumarate (JAN)
      N06BX11 Aniracetam
        D01883 Aniracetam (JAN/USAN/INN)
      N06BX12 Acetylcarnitine
        C02571 O-Acetylcarnitine
      N06BX13 Idebenone
        D01750 Idebenone (JAN/USAN/INN)
      N06BX14 Prolintane
        D05623 Prolintane hydrochloride (USAN)
      N06BX15 Pipradrol
        D01876 Pipradrol hydrochloride (JAN)
      N06BX16 Pramiracetam [DG:DG00981]
        D08405 Pramiracetam (INN)
        D05592 Pramiracetam hydrochloride (USAN)
        D05593 Pramiracetam sulfate (USAN)
      N06BX17 Adrafinil
        D07348 Adrafinil (INN)
      N06BX18 Vinpocetine
        D01371 Vinpocetine (JAN/USAN/INN)
      N06BX21 Temgicoluril
      N06BX22 Phenibut
        D10509 Phenibut
      N06BX53 Piracetam and cinnarizine
  N06C PSYCHOLEPTICS AND PSYCHOANALEPTICS IN COMBINATION
    N06CA Antidepressants in combination with psycholeptics
      N06CA01 Amitriptyline and psycholeptics
        D10207 Chlordiazepoxide and amitriptyline hydrochloride
        D10294 Perphenazine and amitriptyline hydrochloride
      N06CA02 Melitracen and psycholeptics
      N06CA03 Fluoxetine and psycholeptics
        D10206 Olanzapine and fluoxetine hydrochloride
    N06CB Psychostimulants in combination with psycholeptics
  N06D ANTI-DEMENTIA DRUGS
    N06DA Anticholinesterases
      N06DA01 Tacrine [DG:DG00982]
        D08555 Tacrine (INN)
        D02068 Tacrine hydrochloride (USP)
      N06DA02 Donepezil [DG:DG00983]
        D07869 Donepezil (JAN/INN)
        D00670 Donepezil hydrochloride (JP19/USP)
      N06DA03 Rivastigmine [DG:DG00984]
        D03822 Rivastigmine (JAN/USP/INN)
        D02558 Rivastigmine tartrate
      N06DA04 Galantamine [DG:DG00985]
        D04292 Galantamine (USAN/INN)
        D02173 Galantamine hydrobromide (JAN/USP)
      N06DA05 Ipidacrine
        D09750 Ipidacrine hydrochloride hydrate (JAN)
      N06DA06 Benzgalantamine [DG:DG03314]
        D12930 Benzgalantamine (USAN/INN)
        D12931 Benzgalantamine gluconate (USAN)
      N06DA52 Donepezil and memantine
      N06DA53 Donepezil, memantine and Ginkgo folium
    N06DX Other anti-dementia drugs
      N06DX01 Memantine [DG:DG00986]
        D08174 Memantine (INN)
        D04905 Memantine hydrochloride (JAN/USP)
      N06DX02 Ginkgo folium
        D12018 Ginkgo
      N06DX03 Aducanumab
        D10541 Aducanumab (USAN)
      N06DX04 Lecanemab
        D11678 Lecanemab (USAN)
      N06DX05 Donanemab
        D11500 Donanemab (USAN/INN)
      N06DX06 Blarcamesine [DG:DG03048]
        D11383 Blarcamesine (USAN/INN)
        D11549 Blarcamesine hydrochloride (USAN)
      N06DX07 Hydromethylthionine [DG:DG03014]
        D11427 Hydromethylthionine (USAN/INN)
        D11384 Hydromethylthionine mesylate (USAN)
      N06DX30 Combinations
N07 OTHER NERVOUS SYSTEM DRUGS
  N07A PARASYMPATHOMIMETICS
    N07AA Anticholinesterases
      N07AA01 Neostigmine [DG:DG00987]
        D08261 Neostigmine (BAN)
        D00995 Neostigmine bromide (JAN/USP/INN)
        D00998 Neostigmine methylsulfate (JP19/USP)
      N07AA02 Pyridostigmine [DG:DG00988]
        C07410 Pyridostigmine
        D00487 Pyridostigmine bromide (JP19/USP/INN)
      N07AA03 Distigmine [DG:DG00989]
        C16823 Distigmine
        D01228 Distigmine bromide (JP19/INN)
      N07AA30 Ambenonium [DG:DG00990]
        C07773 Ambenonium
        D01001 Ambenonium chloride (JP19/INN)
      N07AA51 Neostigmine, combinations
        D04114 Neostigmine methylsulfate and inorganic salt
        D09186 Neostigmine methylsulfate and atropine sulfate
    N07AB Choline esters
      N07AB01 Carbachol
        D00524 Carbachol (JAN/USP/INN)
      N07AB02 Bethanechol [DG:DG00991]
        C06850 Bethanechol
        D01000 Bethanechol chloride (JP19/USP)
    N07AX Other parasympathomimetics
      N07AX01 Pilocarpine [DG:DG00992]
        D00525 Pilocarpine (JAN/USP)
        D02200 Pilocarpine hydrochloride (JP19/USP)
        D05478 Pilocarpine nitrate (USP)
        D08376 Pilocarpine borate
      N07AX02 Choline alfoscerate
        D07349 Choline alfoscerate (INN)
      N07AX03 Cevimeline [DG:DG00993]
        D07667 Cevimeline (INN)
        D00661 Cevimeline hydrochloride (USAN)
  N07B DRUGS USED IN ADDICTIVE DISORDERS
    N07BA Drugs used in nicotine dependence
      N07BA01 Nicotine [DG:DG00994]
        D03365 Nicotine (USP)
        D05156 Nicotine bitartrate (USAN)
        D05157 Nicotine polacrilex (USP)
      N07BA03 Varenicline [DG:DG00995]
        D08669 Varenicline (INN)
        D06282 Varenicline tartrate (JAN/USAN)
      N07BA04 Cytisinicline
        D07770 Cytisinicline (USAN)
    N07BB Drugs used in alcohol dependence
      N07BB01 Disulfiram
        D00131 Disulfiram (JP19/USP/INN)
      N07BB02 Calcium carbimide
        D03288 Calcium carbimide (INN)
      N07BB03 Acamprosate [DG:DG00996]
        D07058 Acamprosate (INN)
        D02780 Acamprosate calcium (JAN/USAN)
      N07BB04 Naltrexone [DG:DG00997]
        D05113 Naltrexone (USAN/INN)
        D02095 Naltrexone hydrochloride (USP)
      N07BB05 Nalmefene [DG:DG00998]
        D05111 Nalmefene (USAN/INN)
        D02104 Nalmefene hydrochloride
        D10812 Nalmefene hydrochloride hydrate (JAN)
      N07BB06 Ondelopran [DG:DG01756]
        D10143 Ondelopran (USAN/INN)
        D10144 Ondelopran hydrochloride (USAN)
    N07BC Drugs used in opioid dependence
      N07BC01 Buprenorphine [DG:DG00820]
        D07132 Buprenorphine (JAN/INN)
        D00836 Buprenorphine hydrochloride (JP19/USP)
      N07BC02 Methadone [DG:DG00999]
        D08195 Methadone (BAN)
        D02102 Methadone hydrochloride (JAN/USP)
      N07BC03 Levacetylmethadol [DG:DG01000]
        D04716 Levomethadyl acetate (USAN)
        D00840 Levomethadyl acetate hydrochloride (USAN)
      N07BC04 Lofexidine [DG:DG01001]
        D08141 Lofexidine (INN)
        D04765 Lofexidine hydrochloride (USAN)
      N07BC05 Levomethadone [DG:DG01002]
        D08121 Levomethadone (INN)
        D08122 Levomethadone hydrochloride
      N07BC06 Diamorphine [DG:DG01003]
        D07286 Diamorphine (BAN)
        D07810 Diacetylmorphine hydrochloride
      N07BC51 Buprenorphine, combinations
        D10250 Buprenorphine and naloxone
  N07C ANTIVERTIGO PREPARATIONS
    N07CA Antivertigo preparations
      N07CA01 Betahistine [DG:DG01004]
        D07522 Betahistine (INN)
        D01592 Betahistine mesilate (JP19)
        D03102 Betahistine hydrochloride (USP)
      N07CA02 Cinnarizine [DG:DG01005]
        D01295 Cinnarizine (JAN/USAN/INN)
        D07734 Cinnarizine dihydrochloride
      N07CA03 Flunarizine [DG:DG01006]
        D07971 Flunarizine (INN)
        D01303 Flunarizine hydrochloride (JAN/USAN)
      N07CA04 Acetylleucine
        D07350 Acetylleucine (INN)
      N07CA52 Cinnarizine, combinations
  N07X OTHER NERVOUS SYSTEM DRUGS
    N07XA Gangliosides and ganglioside derivatives
    N07XX Other nervous system drugs
      N07XX01 Tirilazad [DG:DG01007]
        D08606 Tirilazad (INN)
        D01930 Tirilazad mesilate (JAN)
        D06168 Tirilazad mesylate (USAN)
      N07XX02 Riluzole
        D00775 Riluzole (JAN/USP/INN)
      N07XX03 Xaliproden [DG:DG01008]
        D06327 Xaliproden (USAN)
        D01537 Xaliproden hydrochloride (JAN)
      N07XX04 Sodium oxybate
        D05866 Sodium oxybate (USAN)
      N07XX05 Amifampridine
        D10228 Amifampridine (USAN/INN)
        D10689 Amifampridine phosphate (JAN/USAN)
      N07XX06 Tetrabenazine
        D08575 Tetrabenazine (JAN/INN)
      N07XX07 Fampridine
        D04127 Dalfampridine (USAN)
      N07XX08 Tafamidis [DG:DG01009]
        D09673 Tafamidis (JAN/USAN/INN)
        D09674 Tafamidis meglumine (JAN/USAN)
      N07XX10 Laquinimod
        D08938 Laquinimod sodium (USAN)
      N07XX11 Pitolisant [DG:DG03021]
        D10749 Pitolisant (USAN/INN)
        D11490 Pitolisant hydrochloride (JAN/USAN)
      N07XX12 Patisiran [DG:DG02955]
        D11116 Patisiran (USAN/INN)
        D10794 Patisiran sodium (JAN)
      N07XX13 Valbenazine [DG:DG02115]
        D10675 Valbenazine (USAN/INN)
        D10999 Valbenazine tosylate (USAN)
      N07XX14 Edaravone
        D01552 Edaravone (USAN/JP19/INN)
      N07XX15 Inotersen [DG:DG02693]
        D10940 Inotersen (USAN/INN)
        D10941 Inotersen sodium (USAN)
      N07XX16 Deutetrabenazine
        D10701 Deutetrabenazine (USAN/INN)
      N07XX17 Arimoclomol [DG:DG03022]
        D11374 Arimoclomol (USAN)
        D11493 Arimoclomol citrate (USAN)
      N07XX18 Vutrisiran [DG:DG03127]
        D11917 Vutrisiran (USAN/INN)
        D11916 Vutrisiran sodium (JAN)
      N07XX19 Sodium phenylbutyrate and ursodoxicoltaurine
        D12439 Sodium phenylbutyrate and taurursodiol
      N07XX21 Eplontersen
        D12754 Eplontersen sodium (JAN/USAN)
      N07XX22 Tofersen
        D11811 Tofersen (JAN/USAN/INN)
      N07XX23 Troriluzole [DG:DG03011]
        D11414 Troriluzole (USAN)
        D11415 Troriluzole hydrochloride (USAN)
      N07XX24 Trofinetide
        D12400 Trofinetide (USAN/INN)
      N07XX25 Omaveloxolone
        D10964 Omaveloxolone (USAN/INN)
      N07XX26 Pridopidine [DG:DG01325]
        D09953 Pridopidine (USAN/INN)
        D09954 Pridopidine hydrochloride (USAN)
      N07XX27 Levacetylleucine
        D12967 Levacetylleucine (USAN)
      N07XX59 Dextromethorphan, combinations
        D10208 Dextromethorphan hydrobromide and quinidine sulfate
        D12493 Dextromethorphan hydrobromide and bupropion hydrochloride

## P ANTIPARASITIC PRODUCTS, INSECTICIDES AND REPELLENTS
P01 ANTIPROTOZOALS
  P01A AGENTS AGAINST AMOEBIASIS AND OTHER PROTOZOAL DISEASES
    P01AA Hydroxyquinoline derivatives
      P01AA01 Broxyquinoline
        D07109 Broxyquinoline (INN)
      P01AA02 Clioquinol
        D03538 Clioquinol (USP/INN)
      P01AA04 Chlorquinaldol
        D07208 Chlorquinaldol (INN)
      P01AA05 Tilbroquinol
        D07351 Tilbroquinol (INN)
      P01AA30 Tilbroquinol and tiliquinol
      P01AA52 Clioquinol, combinations
    P01AB Nitroimidazole derivatives
      P01AB01 Metronidazole [DG:DG00006]
        D00409 Metronidazole (JP19/USP/INN)
        D05016 Metronidazole hydrochloride (USAN)
        D05017 Metronidazole phosphate (USAN)
        D08214 Metronidazole benzoate (USP)
      P01AB02 Tinidazole
        D01426 Tinidazole (JP19/USP/INN)
      P01AB03 Ornidazole
        D05274 Ornidazole (USAN/INN)
      P01AB04 Azanidazole
        D03028 Azanidazole (USAN/INN)
      P01AB05 Propenidazole
        D07430 Propenidazole (INN)
      P01AB06 Nimorazole
        D07352 Nimorazole (INN)
      P01AB07 Secnidazole
        D07353 Secnidazole (USAN/INN)
      P01AB08 Satranidazole
        D13011 Satranidazole (INN)
      P01AB51 Metronidazole and furazolidone
      P01AB52 Metronidazole and diloxanide
      P01AB53 Tinidazole and diloxanide
    P01AC Dichloroacetamide derivatives
      P01AC01 Diloxanide [DG:DG01010]
        D07844 Diloxanide (INN)
        D02480 Diloxanide furoate (USP)
      P01AC02 Clefamide
        D07354 Clefamide (INN)
      P01AC03 Etofamide
        D07355 Etofamide (INN)
      P01AC04 Teclozan
        D06051 Teclozan (USAN/INN)
    P01AR Arsenic compounds
      P01AR01 Arsthinol
        D07356 Arsthinol (INN)
      P01AR02 Difetarsone
        D07357 Difetarsone (INN)
      P01AR03 Glycobiarsol
        D07358 Glycobiarsol (INN)
      P01AR53 Glycobiarsol, combinations
    P01AX Other agents against amoebiasis and other protozoal diseases
      P01AX01 Chiniofon
        D07438 Chiniofon (INN)
      P01AX02 Emetine [DG:DG01011]
        C09421 Emetine
        D03985 Emetine hydrochloride (USP)
      P01AX04 Phanquinone
        D07359 Phanquinone (INN)
      P01AX05 Mepacrine [DG:DG01012]
        D08179 Mepacrine (INN)
        D02548 Mepacrine dihydrochloride
      P01AX06 Atovaquone
        D00236 Atovaquone (JAN/USP/INN)
      P01AX07 Trimetrexate [DG:DG01013]
        D06238 Trimetrexate (USAN/INN)
        D06239 Trimetrexate glucuronate (USAN)
      P01AX08 Tenonitrozole
        D07360 Tenonitrozole (INN)
      P01AX09 Dehydroemetine
        D00828 Dehydroemetine (INN)
      P01AX10 Fumagillin
        C09668 Fumagillin
      P01AX11 Nitazoxanide
        D02486 Nitazoxanide (USAN/INN)
      P01AX52 Emetine, combinations
  P01B ANTIMALARIALS
    P01BA Aminoquinolines
      P01BA01 Chloroquine [DG:DG01014]
        D02366 Chloroquine (USP/INN)
        D02125 Chloroquine phosphate (USP)
        D03469 Chloroquine hydrochloride (USP)
        D07680 Chloroquine sulfate
      P01BA02 Hydroxychloroquine [DG:DG01015]
        D08050 Hydroxychloroquine (INN)
        D02114 Hydroxychloroquine sulfate (JAN/USP)
      P01BA03 Primaquine [DG:DG01016]
        D08420 Primaquine (INN)
        D02126 Primaquine phosphate (JAN/USP)
      P01BA06 Amodiaquine [DG:DG01017]
        D02922 Amodiaquine (USP/INN)
        D02466 Amodiaquine hydrochloride (USP)
      P01BA07 Tafenoquine [DG:DG01834]
        D10490 Tafenoquine (USAN)
        D10670 Tafenoquine succinate (USAN)
    P01BB Biguanides
      P01BB01 Proguanil [DG:DG01018]
        D08428 Proguanil (INN)
        D02487 Proguanil hydrochloride (JAN/USP)
      P01BB02 Cycloguanil embonate
        D02387 Cycloguanil pamoate (USAN)
      P01BB51 Proguanil and atovaquone
        D02472 Atovaquone and proguanil hydrochloride
      P01BB52 Chloroquine and proguanil
    P01BC Methanolquinolines
      P01BC01 Quinine [DG:DG01019]
        D08460 Quinine (BAN)
        D01663 Quinine ethylcarbonate (JP19)
        D02261 Quinine hydrochloride hydrate (JP19)
        D02262 Quinine sulfate (USP)
        D05681 Quinine ascorbate (USAN)
        D08461 Quinine dihydrochloride
      P01BC02 Mefloquine [DG:DG01020]
        D04895 Mefloquine (USAN/INN)
        D00831 Mefloquine hydrochloride (JP19/USP)
    P01BD Diaminopyrimidines
      P01BD01 Pyrimethamine
        D00488 Pyrimethamine (JAN/USP/INN)
      P01BD51 Pyrimethamine, combinations
        D02448 Pyrimethamine and sulfadoxine
    P01BE Artemisinin and derivatives, plain
      P01BE01 Artemisinin
        D02481 Artemisinin (INN)
      P01BE02 Artemether
        D02483 Artemether (JAN/USAN/INN)
      P01BE03 Artesunate
        D02482 Artesunate (USAN)
      P01BE04 Artemotil
        D07361 Artemotil (INN)
      P01BE05 Artenimol
        D07362 Artenimol (USAN/INN)
    P01BF Artemisinin and derivatives, combinations
      P01BF01 Artemether and lumefantrine
        D02484 Artemether and lumefantrine
      P01BF02 Artesunate and mefloquine
      P01BF03 Artesunate and amodiaquine
      P01BF04 Artesunate, sulfalene and pyrimethamine
      P01BF05 Artenimol and piperaquine
      P01BF06 Artesunate and pyronaridine
      P01BF07 Artemisinin and piperaquine
      P01BF08 Artemisinin and naphthoquine
      P01BF09 Artesunate, sulfadoxine and pyrimethamine
    P01BX Other antimalarials
      P01BX01 Halofantrine [DG:DG01021]
        D08033 Halofantrine (INN)
        D02485 Halofantrine hydrochloride (USAN)
      P01BX02 Arterolane and piperaquine
  P01C AGENTS AGAINST LEISHMANIASIS AND TRYPANOSOMIASIS
    P01CA Nitroimidazole derivatives
      P01CA02 Benznidazole
        D02489 Benznidazole (USAN/INN)
      P01CA03 Fexinidazole
        D11252 Fexinidazole (USAN/INN)
    P01CB Antimony compounds
      P01CB01 Meglumine antimonate
        D02491 Meglumine antimonate
      P01CB02 Sodium stibogluconate
        D00582 Sodium stibogluconate (INN)
    P01CC Nitrofuran derivatives [DG:DG01554]
      P01CC01 Nifurtimox
        D00833 Nifurtimox (USAN/INN)
      P01CC02 Nitrofural
        D00862 Nitrofurazone (USP)
    P01CD Arsenic compounds
      P01CD01 Melarsoprol
        D00832 Melarsoprol (INN)
      P01CD02 Acetarsol
        D07110 Acetarsol (INN)
    P01CX Other agents against leishmaniasis and trypanosomiasis
      P01CX01 Pentamidine isethionate [DG:DG01902]
        D00834 Pentamidine isethionate (USP)
      P01CX02 Suramin sodium
        D00808 Suramin hexasodium (USAN)
      P01CX03 Eflornithine [DG:DG00440]
        D07883 Eflornithine (INN)
        D00829 Eflornithine hydrochloride (USAN)
      P01CX04 Miltefosine
        D02494 Miltefosine (INN)
P02 ANTHELMINTICS
  P02B ANTITREMATODALS
    P02BA Quinoline derivatives and related substances
      P02BA01 Praziquantel
        D00471 Praziquantel (JAN/USP/INN)
      P02BA02 Oxamniquine
        D00460 Oxamniquine (USAN/INN)
      P02BA03 Arpraziquantel
        D12741 Arpraziquantel (INN)
    P02BB Organophosphorous compounds
      P02BB01 Metrifonate
        D00805 Metrifonate (USP/INN)
    P02BX Other antitrematodal agents
      P02BX01 Bithionol [DG:DG00432]
        D00802 Bithionol (JAN/INN)
        D03135 Bithionolate sodium (USAN)
      P02BX02 Niridazole
        D05170 Niridazole (USAN/INN)
      P02BX03 Stibophen
        D07363 Stibophen (NF XIV)
      P02BX04 Triclabendazole
        D07364 Triclabendazole (USAN/INN)
  P02C ANTINEMATODAL AGENTS
    P02CA Benzimidazole derivatives
      P02CA01 Mebendazole
        D00368 Mebendazole (JAN/USP/INN)
      P02CA02 Tiabendazole
        D00372 Thiabendazole (USP)
      P02CA03 Albendazole [DG:DG01022]
        D00134 Albendazole (JAN/USP/INN)
        D07106 Albendazole oxide (INN)
      P02CA04 Ciclobendazole
        D03623 Cyclobendazole (USAN)
      P02CA05 Flubendazole
        D04200 Flubendazole (USAN/INN)
      P02CA06 Fenbendazole
        D04140 Fenbendazole (USP/INN)
      P02CA51 Mebendazole, combinations
      P02CA53 Albendazole and ivermectin
    P02CB Piperazine and derivatives
      P02CB01 Piperazine [DG:DG01023]
        D00807 Piperazine (USP)
        D01393 Piperazine phosphate (USP)
        D02127 Piperazine citrate (USP)
        D02145 Piperazine adipate (JP19/USP)
        D05486 Piperazine edetate calcium (USAN/INN)
        D06224 Triclofenol piperazine (USAN/INN)
        D08381 Piperazine hexahydrate
        D09653 Piperazine dihydrochloride (USP)
      P02CB02 Diethylcarbamazine [DG:DG01024]
        D07825 Diethylcarbamazine (INN)
        D00803 Diethylcarbamazine citrate (JP19/USP)
    P02CC Tetrahydropyrimidine derivatives
      P02CC01 Pyrantel [DG:DG01025]
        D08451 Pyrantel (INN)
        D00486 Pyrantel pamoate (JP19/USP)
        D05657 Pyrantel tartrate (USP)
      P02CC02 Oxantel
        D00806 Oxantel pamoate (USAN)
    P02CE Imidazothiazole derivatives
      P02CE01 Levamisole [DG:DG01026]
        D08114 Levamisole (INN)
        D00750 Levamisole hydrochloride (USP)
    P02CF Avermectines
      P02CF01 Ivermectin
        D00804 Ivermectin (JAN/USP/INN)
    P02CX Other antinematodals
      P02CX01 Pyrvinium [DG:DG01027]
        C07412 Pyrvinium
        D00489 Pyrvinium pamoate (JAN/USP)
      P02CX02 Bephenium
      P02CX03 Moxidectin
        D05084 Moxidectin (USP/INN)
  P02D ANTICESTODALS
    P02DA Salicylic acid derivatives
      P02DA01 Niclosamide
        D00436 Niclosamide (USAN/INN)
    P02DX Other anticestodals
      P02DX01 Desaspidin
        D07365 Desaspidin (INN)
      P02DX02 Dichlorophen
        C14292 Dichlorophen
P03 ECTOPARASITICIDES, INCL. SCABICIDES, INSECTICIDES AND REPELLENTS
  P03A ECTOPARASITICIDES, INCL. SCABICIDES
    P03AA Sulfur containing products
      P03AA01 Dixanthogen
        D07366 Dixanthogen (INN)
      P03AA02 Potassium polysulfide
      P03AA03 Mesulfen
        D07212 Mesulfen (INN)
      P03AA04 Disulfiram
        D00131 Disulfiram (JP19/USP/INN)
      P03AA05 Thiram
        D06114 Thiram (USAN/INN)
      P03AA54 Disulfiram, combinations
    P03AB Chlorine containing products
      P03AB01 Clofenotane
        D07367 Clofenotane (INN)
      P03AB02 Lindane
        D00360 Lindane (USP/INN)
      P03AB51 Clofenotane, combinations
    P03AC Pyrethrines, incl. synthetic compounds
      P03AC01 Pyrethrum [DG:DG01028]
        C14941 Pyrethrin
        D05659 Pyrethrum extract (USP)
      P03AC02 Bioallethrin
        D07530 Bioallethrin (BAN)
      P03AC03 Phenothrin
        D08357 Phenothrin (INN)
      P03AC04 Permethrin
        D05443 Permethrin (USAN/INN)
      P03AC51 Pyrethrum, combinations
      P03AC52 Bioallethrin, combinations
      P03AC53 Phenothrin, combinations
      P03AC54 Permethrin, combinations
    P03AX Other ectoparasiticides, incl. scabicides
      P03AX01 Benzyl benzoate
        D01138 Benzyl benzoate (JP19/USP)
      P03AX02 Copper oleinate
      P03AX03 Malathion
        D00534 Malathion (USP)
      P03AX04 Quassia
        D06771 Picrasma wood (JP19)
      P03AX05 Dimeticone
        D01540 Dimeticone (JAN/INN)
      P03AX06 Benzyl alcohol
        D00077 Benzyl alcohol (JP19/NF/INN)
      P03AX07 Abametapir
        D10687 Abametapir (USAN/INN)
  P03B INSECTICIDES AND REPELLENTS
    P03BA Pyrethrines
      P03BA01 Cyfluthrin
        D07761 Cyfluthrin (BAN)
      P03BA02 Cypermethrin
        D07763 Cypermethrin (BAN)
      P03BA03 Decamethrin
        D07785 Deltamethrin (BAN)
      P03BA04 Tetramethrin
        D07368 Tetramethrin (INN)
    P03BX Other insecticides and repellents
      P03BX01 Diethyltoluamide
        D02379 Diethyltoluamide (USP/INN)
      P03BX02 Dimethylphthalate
        C11233 Dimethyl phthalate
      P03BX03 Dibutylphthalate
        C14214 Dibutyl phthalate
      P03BX04 Dibutylsuccinate
      P03BX05 Dimethylcarbate
      P03BX06 Etohexadiol
        C14271 Ethohexadiol

## R RESPIRATORY SYSTEM
R01 NASAL PREPARATIONS
  R01A DECONGESTANTS AND OTHER NASAL PREPARATIONS FOR TOPICAL USE
    R01AA Sympathomimetics, plain
      R01AA02 Cyclopentamine
        D07370 Cyclopentamine (INN)
      R01AA03 Ephedrine [DG:DG00227]
        D00124 Ephedrine (USP)
        D01386 Ephedrine hydrochloride (JP19/USP)
        D04018 Ephedrine sulfate (USP)
      R01AA04 Phenylephrine [DG:DG00215]
        D08365 Phenylephrine (INN)
        D00511 Phenylephrine hydrochloride (JP19/USP)
        D08366 Phenylephrine tartrate
        D08966 Phenylephrine bitartrate (USP)
      R01AA05 Oxymetazoline [DG:DG01029]
        D08322 Oxymetazoline (INN)
        D01022 Oxymetazoline hydrochloride (JAN/USP)
      R01AA06 Tetryzoline [DG:DG01030]
        D08578 Tetryzoline (INN)
        D00756 Tetrahydrozoline nitrate (JAN)
        D01023 Tetrahydrozoline hydrochloride (JAN/USP)
      R01AA07 Xylometazoline [DG:DG01031]
        D08684 Xylometazoline (INN)
        D00757 Xylometazoline hydrochloride (USP)
      R01AA08 Naphazoline [DG:DG01032]
        D08253 Naphazoline (INN)
        D00743 Naphazoline hydrochloride (JP19/USP)
        D01021 Naphazoline nitrate (JP19)
      R01AA09 Tramazoline [DG:DG01033]
        D08624 Tramazoline (INN)
        D01347 Tramazoline hydrochloride (JAN/USAN)
      R01AA10 Metizoline
        D05006 Metizoline hydrochloride (USAN)
      R01AA11 Tuaminoheptane
        D07371 Tuaminoheptane (INN)
      R01AA12 Fenoxazoline
        D07372 Fenoxazoline (INN)
      R01AA13 Tymazoline [DG:DG01034]
        D07373 Tymazoline (BAN)
        D08658 Tymazoline hydrochloride
      R01AA14 Epinephrine [DG:DG00013]
        D00095 Epinephrine (USP/INN)
        D00996 Epinephrine hydrochloride (JAN)
        D02149 Epinephrine bitartrate (USP)
      R01AA15 Indanazoline [DG:DG01393]
        D08075 Indanazoline (INN)
        D08076 Indanazoline hydrochloride
    R01AB Sympathomimetics, combinations excl. corticosteroids
      R01AB01 Phenylephrine [DG:DG00215]
        D08365 Phenylephrine (INN)
        D00511 Phenylephrine hydrochloride (JP19/USP)
        D08366 Phenylephrine tartrate
        D08966 Phenylephrine bitartrate (USP)
      R01AB02 Naphazoline [DG:DG01032]
        D08253 Naphazoline (INN)
        D00743 Naphazoline hydrochloride (JP19/USP)
        D01021 Naphazoline nitrate (JP19)
      R01AB03 Tetryzoline [DG:DG01030]
        D08578 Tetryzoline (INN)
        D00756 Tetrahydrozoline nitrate (JAN)
        D01023 Tetrahydrozoline hydrochloride (JAN/USP)
      R01AB05 Ephedrine [DG:DG00227]
        D00124 Ephedrine (USP)
        D01386 Ephedrine hydrochloride (JP19/USP)
        D04018 Ephedrine sulfate (USP)
      R01AB06 Xylometazoline [DG:DG01031]
        D08684 Xylometazoline (INN)
        D00757 Xylometazoline hydrochloride (USP)
      R01AB07 Oxymetazoline [DG:DG01029]
        D08322 Oxymetazoline (INN)
        D01022 Oxymetazoline hydrochloride (JAN/USP)
      R01AB08 Tuaminoheptane
        D07371 Tuaminoheptane (INN)
    R01AC Antiallergic agents, excl. corticosteroids
      R01AC01 Cromoglicic acid [DG:DG00098]
        D07753 Cromoglicic acid (INN)
        D00526 Cromolyn sodium (USP)
        D02589 Cromoglicate lisetil (INN)
        D09790 Cromoglicate lisetil hydrochloride (JAN)
      R01AC02 Levocabastine [DG:DG01035]
        D08117 Levocabastine (INN)
        D01717 Levocabastine hydrochloride (JAN/USP)
      R01AC03 Azelastine [DG:DG01036]
        D07483 Azelastine (INN)
        D00659 Azelastine hydrochloride (JP19/USP)
      R01AC04 Antazoline [DG:DG01037]
        D07458 Antazoline (INN)
        D02950 Antazoline phosphate (USP)
        D07459 Antazoline hydrochloride
      R01AC05 Spaglumic acid
        D07374 Spaglumic acid (INN)
      R01AC06 Thonzylamine [DG:DG00381]
        D08587 Thonzylamine (INN)
        D01801 Thonzylamine hydrochloride (JAN/USAN)
      R01AC07 Nedocromil [DG:DG01038]
        D05129 Nedocromil (USAN/INN)
        D00527 Nedocromil sodium (USAN)
        D05130 Nedocromil calcium (USAN)
      R01AC08 Olopatadine [DG:DG01039]
        D08293 Olopatadine (INN)
        D01192 Olopatadine hydrochloride (JP19/USP)
      R01AC51 Cromoglicic acid, combinations
    R01AD Corticosteroids
      R01AD01 Beclometasone [DG:DG00097]
        D07495 Beclometasone (INN)
        D00689 Beclomethasone dipropionate (USP)
        D11572 Beclomethasone dipropionate monohydrate
      R01AD02 Prednisolone [DG:DG00093]
        D00472 Prednisolone (JP19/USP/INN)
        D00980 Prednisolone acetate (JP19/USP/INN)
        D00981 Prednisolone sodium phosphate (JP19/USP)
        D00982 Prednisolone tebutate (JAN/USP)
        D01239 Prednisolone sodium succinate (JP19/USP)
        D01998 Prednisolone farnesylate (JAN)
        D02156 Prednisolone hemisuccinate (USP)
        D03301 Prednisolone valerate acetate (JAN)
        D08412 Prednisolone pivalate
        D08413 Prednisolone sodium metazoate (USAN)
        D08414 Prednisolone 21-(sodium tetrahydrophthalate)
        D08415 Prednisolone steaglate (BAN)
      R01AD03 Dexamethasone [DG:DG00011]
        D00292 Dexamethasone (JP19/USP/INN)
        D00975 Dexamethasone sodium phosphate (JAN/USP)
        D01510 Dexamethasone metasulfobenzoate sodium (JAN)
        D01615 Dexamethasone palmitate (JAN)
        D01632 Dexamethasone dipropionate (USAN)
        D01948 Dexamethasone valerate (JAN)
        D02174 Dexamethasone acetate (JAN/USP)
        D02591 Dexamethasone acefurate (USAN/INN)
        D02592 Dexamethasone beloxil (USAN)
        D07073 Dexamethasone cipecilate (JAN/INN)
        D07796 Dexamethasone 21-acetate
        D07797 Dexamethasone isonicotinate
        D07798 Dexamethasone sodium hemisulfate
        D07799 Dexamethasone 21-tebutate
        D07800 Dexamethasone 21-valerate
        D07801 Dexamethasone phenylpropionate
        D07802 Dexamethasone phosphate
      R01AD04 Flunisolide [DG:DG01040]
        C07005 Flunisolide
        D00324 Flunisolide (JAN/USP)
        D04214 Flunisolide acetate (USAN)
      R01AD05 Budesonide
        D00246 Budesonide (JP19/USP/INN)
      R01AD06 Betamethasone [DG:DG00095]
        D00244 Betamethasone (JP19/USP/INN)
        D00972 Betamethasone sodium phosphate (JP19/USP)
        D01357 Betamethasone valerate (JP19/USP)
        D01402 Betamethasone acetate (JAN/USP)
        D01637 Betamethasone dipropionate (JP19/USP)
        D02032 Betamethasone butyrate propionate (JAN)
        D02286 Betamethasone benzoate (USP)
      R01AD07 Tixocortol [DG:DG00096]
        D08610 Tixocortol (INN)
        D06171 Tixocortol pivalate (USAN)
      R01AD08 Fluticasone [DG:DG00420]
        D07981 Fluticasone (INN)
        D01708 Fluticasone propionate (JAN/USP)
        D06315 Fluticasone furoate (JAN/USAN/INN)
      R01AD09 Mometasone [DG:DG00419]
        D08227 Mometasone (INN)
        D00690 Mometasone furoate (JAN/USP)
        D03325 Mometasone furoate hydrate (JAN)
      R01AD11 Triamcinolone [DG:DG00010]
        D00385 Triamcinolone (JP19/USP/INN)
        D00983 Triamcinolone acetonide (JP19/USP)
        D00984 Triamcinolone diacetate (JAN/USP)
        D00985 Triamcinolone hexacetonide (USP/INN)
        D06216 Triamcinolone acetonide sodium phosphate (USAN)
      R01AD12 Fluticasone furoate [DG:DG00420]
        D06315 Fluticasone furoate (JAN/USAN/INN)
      R01AD13 Ciclesonide
        D01703 Ciclesonide (JAN/USAN/INN)
      R01AD52 Prednisolone, combinations
        D04251 Tetrahydrozoline hydrochloride and prednisolone
      R01AD53 Dexamethasone, combinations
      R01AD57 Tixocortol, combinations
      R01AD58 Fluticasone, combinations
        D08699 Salmeterol xinafoate and fluticasone propionate
      R01AD59 Mometasone, combinations
      R01AD60 Hydrocortisone, combinations
    R01AX Other nasal preparations
      R01AX01 Calcium hexamine thiocyanate
      R01AX02 Retinol [DG:DG00123]
        D06543 Vitamin A (USP)
        D00164 Retinol palmitate (JP19)
        D01621 Retinol acetate (JP19)
        D08477 Retinol propionate
      R01AX03 Ipratropium bromide
        D02212 Ipratropium bromide (USP)
      R01AX05 Ritiometan
        D07375 Ritiometan (INN)
      R01AX06 Mupirocin [DG:DG00402]
        D01076 Mupirocin (USP/INN)
        D02195 Mupirocin calcium (USP)
      R01AX07 Hexamidine
        D07206 Hexamidine (INN/BAN)
      R01AX08 Framycetin [DG:DG01446]
        D05140 Framycetin (INN)
        D07994 Framycetin sulfate
      R01AX09 Hyaluronic acid [DG:DG00380]
        D08043 Hyaluronic acid (BAN)
        D03354 Hyaluronate sodium (USAN)
      R01AX10 Various
      R01AX30 Combinations
  R01B NASAL DECONGESTANTS FOR SYSTEMIC USE
    R01BA Sympathomimetics
      R01BA01 Phenylpropanolamine [DG:DG01041]
        D08368 Phenylpropanolamine (INN)
        D01224 Phenylpropanolamine hydrochloride (JAN/USP)
        D05466 Phenylpropanolamine polistirex (USAN)
      R01BA02 Pseudoephedrine [DG:DG01042]
        D08449 Pseudoephedrine (INN)
        D00485 Pseudoephedrine hydrochloride (USP)
        D05648 Pseudoephedrine polistirex (USAN)
        D05649 Pseudoephedrine sulfate (USP)
      R01BA03 Phenylephrine [DG:DG00215]
        D08365 Phenylephrine (INN)
        D00511 Phenylephrine hydrochloride (JP19/USP)
        D08366 Phenylephrine tartrate
        D08966 Phenylephrine bitartrate (USP)
      R01BA51 Phenylpropanolamine, combinations
      R01BA52 Pseudoephedrine, combinations
        D10252 Fexofenadine hydrochloride and pseudoephedrine hydrochloride
        D10850 Desloratadine and pseudoephedrine sulfate
      R01BA53 Phenylephrine, combinations
R02 THROAT PREPARATIONS
  R02A THROAT PREPARATIONS
    R02AA Antiseptics
      R02AA01 Ambazone
        D07376 Ambazone (INN)
      R02AA02 Dequalinium [DG:DG00426]
        D01575 Dequalinium chloride (JAN/INN)
        D09802 Dequalinium salicylate (JAN)
      R02AA03 Dichlorobenzyl alcohol
      R02AA05 Chlorhexidine [DG:DG00001]
        D07668 Chlorhexidine (INN)
        D00858 Chlorhexidine gluconate (JP19/USP)
        D01345 Chlorhexidine hydrochloride (JP19/USP)
        D03463 Chlorhexidine phosphanilate (USAN)
        D07669 Chlorhexidine acetate (USP)
      R02AA06 Cetylpyridinium [DG:DG00184]
        D07666 Cetylpyridinium (DCF)
        D01062 Cetylpyridinium chloride (USP)
      R02AA09 Benzethonium
        D01140 Benzethonium chloride (JP19/USP/INN)
      R02AA10 Myristyl-benzalkonium
      R02AA11 Chlorquinaldol
        D07208 Chlorquinaldol (INN)
      R02AA12 Hexylresorcinol
        D04441 Hexylresorcinol (USP)
      R02AA13 Acriflavinium chloride
      R02AA14 Oxyquinoline [DG:DG00002]
        D05321 Oxyquinoline (USAN)
        D02414 Oxyquinoline sulfate (NF)
      R02AA15 Povidone-iodine
        D00863 Povidone-iodine (JP19/USP)
      R02AA16 Benzalkonium
        D00857 Benzalkonium chloride (JP19/NF/INN)
      R02AA17 Cetrimonium [DG:DG00427]
        D07664 Cetrimonium (DCF)
        D03454 Cetrimonium bromide (NF/INN)
        D07672 Cetrimonium chloride (BAN)
        D07673 Cetrimonium tosilate
      R02AA18 Hexamidine
        D07206 Hexamidine (INN/BAN)
      R02AA19 Phenol [DG:DG00301]
        D00033 Phenol (JP19/USP)
        D06534 Phenolated water (JP19)
      R02AA20 Various
      R02AA21 Octenidine [DG:DG01888]
        D08289 Octenidine (INN)
        D05222 Octenidine hydrochloride (USAN)
        D05223 Octenidine saccharin (USAN)
    R02AB Antibiotics
      R02AB01 Neomycin [DG:DG00003]
        D08260 Neomycin (INN)
        D01618 Neomycin sulfate (USP)
        D05141 Neomycin palmitate (USAN)
        D05142 Neomycin undecylenate (USAN)
      R02AB02 Tyrothricin
        D06262 Tyrothricin (USP/INN)
      R02AB03 Fusafungine
        D08002 Fusafungine (INN)
      R02AB04 Bacitracin [DG:DG00400]
        D00128 Bacitracin (JP19/USP/INN)
        D03047 Bacitracin methylenedisalicylate (USP)
        D03048 Bacitracin zinc (USP)
      R02AB30 Gramicidin [DG:DG01043]
        D04369 Gramicidin (JAN/USP/INN)
        D02230 Gramicidin S hydrochloride (JAN)
    R02AD Anesthetics, local
      R02AD01 Benzocaine
        D00552 Benzocaine (USP/INN)
      R02AD02 Lidocaine [DG:DG00196]
        D00358 Lidocaine (JP19/USP/INN)
        D02086 Lidocaine hydrochloride (JAN/USP)
        D08127 Lidocaine hydrochloride monohydrate
      R02AD03 Cocaine [DG:DG00808]
        D00110 Cocaine (USP)
        D02182 Cocaine hydrochloride (JP19/USP)
      R02AD04 Dyclonine [DG:DG00809]
        D07881 Dyclonine (INN)
        D00735 Dyclonine hydrochloride (USP)
      R02AD05 Ambroxol [DG:DG01073]
        D07442 Ambroxol (INN)
        D01479 Ambroxol hydrochloride (JAN)
    R02AX Other throat preparations
      R02AX01 Flurbiprofen [DG:DG00755]
        D00330 Flurbiprofen (JP19/USP/INN)
        D01475 Flurbiprofen axetil (JAN)
        D02290 Flurbiprofen sodium (USP)
        D10254 Esflurbiprofen (JAN/USAN)
      R02AX02 Ibuprofen [DG:DG00245]
        D00126 Ibuprofen (JP19/USP/INN)
        D01122 Ibuprofen piconol (JP19/USAN)
        D04490 Ibuprofen aluminum (USAN)
        D06606 Ibuprofen lysine (USAN)
        D08058 Ibuprofen arginine salt
        D08059 Ibuprofen sodium
        D09760 Ibuprofen sodium (USAN)
        D12597 Ibuprofen trelamine (USAN)
        D12598 Ibuprofen trelamine hydrochloride (USAN)
      R02AX03 Benzydamine [DG:DG00014]
        D07516 Benzydamine (INN)
        D01410 Benzydamine hydrochloride (JAN/USAN)
        D07517 Benzydamine salicylate
R03 DRUGS FOR OBSTRUCTIVE AIRWAY DISEASES
  R03A ADRENERGICS, INHALANTS
    R03AA Alpha- and beta-adrenoreceptor agonists
      R03AA01 Epinephrine [DG:DG00013]
        D00095 Epinephrine (USP/INN)
        D00996 Epinephrine hydrochloride (JAN)
        D02149 Epinephrine bitartrate (USP)
    R03AB Non-selective beta-adrenoreceptor agonists
      R03AB02 Isoprenaline [DG:DG00211]
        D08090 Isoprenaline (INN)
        D01390 Isoproterenol hydrochloride (USP)
        D02066 Isoproterenol sulfate (USP)
        D02150 l-Isoprenaline hydrochloride (JP19)
      R03AB03 Orciprenaline [DG:DG01044]
        D08300 Orciprenaline (INN)
        D00685 Metaproterenol sulfate (USP)
        D04954 Metaproterenol polistirex (USAN)
    R03AC Selective beta-2-adrenoreceptor agonists
      R03AC02 Salbutamol [DG:DG01045]
        D02147 Albuterol (USP)
        D00683 Albuterol sulfate (USP)
      R03AC03 Terbutaline [DG:DG01046]
        D08570 Terbutaline (INN)
        D00688 Terbutaline sulfate (JP19/USP)
      R03AC04 Fenoterol [DG:DG00451]
        D04157 Fenoterol (USAN/INN)
        D01428 Fenoterol hydrobromide (JAN)
      R03AC05 Rimiterol
        D05730 Rimiterol hydrobromide (USAN)
      R03AC06 Hexoprenaline [DG:DG01047]
        D08039 Hexoprenaline (INN)
        D02396 Hexoprenaline sulfate (USAN)
      R03AC07 Isoetarine [DG:DG01234]
        D04625 Isoetharine (USP)
        D02093 Isoetharine hydrochloride (USP)
        D04626 Isoetharine mesylate (USP)
      R03AC08 Pirbuterol [DG:DG01048]
        D08387 Pirbuterol (INN)
